Model hypothesizing the potential regulation of Beta-catenin by G-alpha subunits and PMT
G-Alpha Subunit Abundance and Activity Differentially Regulate β-Catenin Signaling. Arshiya Banu, et al. Mol Cell Biol. 2019 Mar 1;39(5):e00422-18. PMC6379582, FIG 6

Model hypothesizing the potential regulation of β-catenin by G-alpha subunits and PMT. The classical G-protein targets for G12/13 (cadherins and Rho/ROCK) and Gq/11 (Rho/ROCK and calpain) proteins and their stimulation of active β-catenin are indicated. (A) Regulation of β-catenin by PMT-modified G-alpha subunits. LiCl stimulates β-catenin signaling through inhibition of GSK. Proposed PMT-stimulated pathways are indicated in red. PMT-modified G-proteins (Q > E) enhance LiCl stimulation of active β-catenin levels (red arrows). This effect could be mediated through the known interactions between G-alpha subunits and either GSK3 or the RGS sequence in axin2. PMT might also affect G-protein interactions with cadherins and Rho/ROCK to induce β-catenin (red dashed arrows). Our data suggest that the Gq-calpain pathway is not involved in PMT action (black dashed arrows). (B) Complete deletion of G-alpha subunits results in significant enhancement of β-catenin signaling in the absence of LiCl treatment (boldface black arrows), compromising cell viability (red dagger). PMT treatment (Q > E) of cells with transient knockdown (KD) of G12 and G13 (shaded) results in decreased β-catenin levels only via the Wnt destruction complex. See the text for details.

Possible Homo sapiens genes, matched automatically to the figure's text: RHO, APC, CTNNB1, CAT
